3,5-di-tert-butylchalcone 4'-carboxylic acid
Homo sapiens, Comparative Toxicogenomics Database, MeSH C054189

3,5-di-tert-butylchalcone 4'-carboxylic acid results in decreased expression of protein:
- CD1A, CD36, CD80 (PMID 17475839)

3,5-di-tert-butylchalcone 4'-carboxylic acid results in increased expression of mRNA:
- RARB, RBP1, RXRA (PMID 7556191)

3,5-di-tert-butylchalcone 4'-carboxylic acid results in increased expression of protein:
- CD86 (PMID 17475839)

3,5-di-tert-butylchalcone 4'-carboxylic acid results in increased activity of protein:
- TGM2 (PMID 2884032)

Effects on cell and tissue processes:
- 3,5-di-tert-butylchalcone 4'-carboxylic acid results in increased positive regulation of granulocyte differentiation, in HL-60 Cells (PMID 2884032)
